Androstane sterols
==================

SwissLipids class SLM:000501266.
Parent class: Androstane derivatives
ChEBI: CHEBI:131640
Lipid structures in the class: 44